EIF5
Organism: Homo sapiens
Identifier: P55010
Protein name: Eukaryotic translation initiation factor 5

Regulation collected from pathway and interaction resources:
CSNK2A1 (Casein kinase II subunit alpha) activates EIF5 [HPRD, HPRD-phos, PhosphoNetworks, PhosphoPoint, PhosphoSite, RLIMS-P, SIGNOR, iPTMnet, phosphoELM; PMID 11861906, 17287340, 18452278, 18669648, 18691976, 19413330, 19415658, 19651622, 20068231, 16227438, 17081983, 18649047]
CSNK2B (Casein kinase II subunit beta) activates EIF5 [HPRD, HPRD-phos, PhosphoSite, SIGNOR, iPTMnet, phosphoELM; PMID 11861906, 17287340, 18452278, 18669648, 18691976, 19413330, 19415658, 19651622, 20068231, 16227438, 17081983]
CSNK2A1+CSNK2B complex activates EIF5 [SPIKE; PMID 18649047]
EIF3A+EIF3B+EIF3C+EIF3D+EIF3E+EIF3F+EIF3G+EIF3H+EIF3I+EIF3J+EIF3K+EIF3L+EIF3M complex activates EIF5 [SIGNOR; PMID 17581632]
Phosphorylation at Ser174 by CSNK2A1 [HPRD, KEA, SIGNOR; PMID 11861906]; CSNK2B [HPRD, KEA, SIGNOR; PMID 11861906]
Phosphorylation at Thr207 by CSNK2A1 [PhosphoNetworks, PhosphoSite]
Phosphorylation at Thr208 by CSNK2A1 [PhosphoSite]
Phosphorylation at Ser389 by CSNK2A1 [HPRD, KEA, PhosphoNetworks, PhosphoSite, SIGNOR, phosphoELM; PMID 11861906, 17287340, 18452278, 18669648, 18691976, 19413330, 19415658, 19651622, 20068231, 16227438, 17081983, 18649047]; CSNK2B [HPRD, KEA, PhosphoSite, SIGNOR, phosphoELM; PMID 11861906, 17287340, 18452278, 18669648, 18691976, 19413330, 19415658, 19651622, 20068231, 16227438, 17081983]
Phosphorylation at Ser390 by CSNK2A1 [HPRD, KEA, PhosphoNetworks, PhosphoSite, RLIMS-P, SIGNOR, phosphoELM; PMID 11861906, 17287340, 18452278, 18669648, 18691976, 19413330, 19415658, 19651622, 20068231, 16227438, 17081983, 18649047]; CSNK2B [HPRD, KEA, PhosphoSite, SIGNOR, phosphoELM; PMID 11861906, 17287340, 18452278, 18669648, 18691976, 19413330, 19415658, 19651622, 20068231, 16227438, 17081983]
Binding partners, no direction known: DUSP12 [HuRI, IntAct; PMID 25416956, 32296183]; EIF1AX [HPRD, Lit-BM-17, SPIKE; PMID 10982835, 16189514]

Intercellular roles and location: intracellular
SIGNOR pathways: Initiation of Translation